16alpha, 17-epoxy GA9 (cpd23369) in ModelSEED biochemistry

formula C19H23O5, charge -1, mass 332.0; SMILES C[C@@]12CCC[C@@]3(OC1=O)[C@@H]1CC[C@@H]4C[C@]1(CC41CO1)[C@@H](C(=O)[O-])[C@@H]32; InChIKey PXYCXLNQKAEBRB-BGZGZKQHSA-M

Synonyms: 16alpha, 17-epoxy gibberellin A9

MetaCyc CPD-12354

Formed in:
- O2 + H+ + Gibberellin A9 + NADH-P-OR-NOP <=> H2O + 16alpha, 17-epoxy GA9 + NAD-P-OR-NOP (rxn21766, EC 1.14.-.-)
- NADPH + O2 + H+ + Gibberellin A9 => H2O + NADP + 16alpha, 17-epoxy GA9 (rxn37071, EC 1.14.-.-)
- NADH + O2 + H+ + Gibberellin A9 => H2O + NAD + 16alpha, 17-epoxy GA9 (rxn37072, EC 1.14.-.-)
- O2 + Gibberellin A9 + Reduced flavin <=> H2O + H+ + Flavin + 16alpha, 17-epoxy GA9 (rxn46799)
Consumed in:
- H2O + 16alpha, 17-epoxy GA9 <=> 16, 17-dihydro-16alpha, 17-dihydroxy GA9 (rxn21776)